REP2 (SGD:S000029676)
Organism: Saccharomyces cerevisiae S288C
Type: Gene Ontology causal activity model

Annotated activities:
- REP2 acts in protein stabilization (input REP1) [mutant phenotype: PMID 23555963]
- REP2 acts in 2-micrometer plasmid partitioning [direct assay: PMID 27492289]
- REP2 has protein binding; input RAF1 [physical interaction: PMID 28472368]
Other statements:
- REP2 (located in nucleus) [direct assay: PMID 9393716]